Mitochondrial glutamate carrier 1 (SLC25A22, UniProt Q9H936)

Organism: Homo sapiens

Function
Involved in the transport of glutamate across the inner mitochondrial membrane. Glutamate is cotransported with H(+).

Transport
L-Glutamic acid: Liver, Hepatocyte, Cytosol => Liver, Hepatocyte, Mitochondrial Matrix; Hydrogen Ion: Liver, Hepatocyte, Cytosol => Liver, Hepatocyte, Mitochondrial Matrix; transporter in Liver, Hepatocyte, Mitochondrial Inner Membrane